Reaction: O2 + D-Xylose <-> H2O2 + D-Xylosone (SABIO-RK)

Phanerochaete chrysosporium: pyranose oxidase (EC 1.1.3.10), p2ox (Q6QWR1). Source: Pyranose 2-oxidase from Phanerochaete chrysosporium--further biochemical characterisation (PMID 9210340).
  O2 + D-Xylose => D-Xylosone + H2O2; rate law Ping Pong Bi Bi; pH 8, 25 °C; concentration(O2) 0.00107 M, kcat 31.7 ± 0.4 s^-1, kcat/Km(D-Xylose) 1300 ± 200 M^-1 s^-1, Km(D-Xylose) 0.025 ± 0.004 M
Phanerochaete chrysosporium: glucose oxidase (EC 1.1.3.4). Source: Purification and characterization of glucose oxidase from ligninolytic cultures of Phanerochaete chrysosporium (PMID 3957868).
  D-Xylose + O2 => D-Xylosone + H2O2; tissue mycelium; rate law Michaelis-Menten; pH 4.5, 37 °C; Km(D-Xylose) 0.1052 M, Vmax 3.333e-05 M s^-1, Vmax/Km(D-Xylose) 0.0003167 s^-1
Phlebiopsis gigantea: pyranose oxidase (EC 1.1.3.10), p2ox (Q6UG02). Source: Engineering of pyranose 2-oxidase from Peniophora gigantea towards improved thermostability and catalytic efficiency (PMID 15660220).
  D-Xylose + O2 => H2O2 + D-Xylosone; tissue mycelium; pH 6.5, 30 °C; Km(D-Xylose) 0.0294 M, kcat/Km(D-Xylose) 772 M^-1 s^-1, Vmax 7.167e-05 mol s^-1 g^-1
  D-Xylose + O2 => H2O2 + D-Xylosone; tissue mycelium
  O2 + D-Xylose => D-Xylosone + H2O2; tissue mycelium
Trametes ochracea: pyranose oxidase (EC 1.1.3.10), p2o (Q7ZA32). Source: Purification and characterization of pyranose oxidase from the white rot fungus Trametes multicolor (PMID 11472941).
  O2 + D-Xylose => D-Xylosone + H2O2; tissue mycelium; rate law Michaelis-Menten; recombinant; pH 6.5, 30 °C; kcat/Km(D-Xylose) 1000 M^-1 s^-1, Vmax 0.0001117 mol s^-1 g^-1, kcat 30 s^-1, Km(D-Xylose) 0.03 M